5-hydroxytryptamine-3A/B receptor complex
Organism: Homo sapiens
Complex Portal accession: CPX-271
Also called: 5-hydroxytryptamine 3A/B receptor complex; 5-hydroxytryptamine-gated receptor channel; 5-hydroxytryptamine-gated receptor 3A/B complex; 5-HT3-A/B receptor complex; 5HT-3A/B receptor complex; 5HT3-A/B receptor complex; 5-HT-3A/BR complex; 5HT3A/B-R complex; HT-R3A/B complex; HTR3A/B complex; Serotonin-3A/B receptor complex; Serotonin 3A/B receptor complex; Serotonin receptor 3A/B complex; Serotonin-gated receptor 3A/B complex; Serotonin-activated receptor 3A/B complex; 5-HT-3A/B receptor complex; 5-HT3A/B receptor complex; 5HT3A/B receptor complex; 5-HT-3A/B-R complex; 5-HT3A/BR complex; 5-HT3A/B-R complex; 5HT3A/BR complex; HT-R3-A/B complex; HTR3-A/B complex; Serotonin-gated receptor channel; Serotonin 3 (5-HT3) receptor; 5-hydroxytryptamine-3A/b ion channel receptor complex; 5-hydroxytryptamine-3A/B cation-selective channel receptor complex; 5-hydroxytryptamine-3A/B cation channel receptor complex; 5-hydroxytryptamine receptor 3A/B complex

Inward-rectifying, ligand-gated ion channel, which when activated by 5-hydroxytryptamine (5-HT, serotonin) causes fast neuronal depolarization and excitation or modulation of neurotransmitter release depending on their neuronal localisation (central and/or peripheral nervous system). A cation-specific, but otherwise relatively non-selective, ion channel with low conductance. Ca2+-permeability is related to subunit composition with 5HT3A homopentamers being more permeable than 5HT3A/B heteropentamers. Found pre- and post-synaptically but with different properties - pre-synaptic 5-HT3 receptors are predominantly calcium-permeant while post-synaptic receptors are permeant to Na+ and K+. Also Mg2+ permeant. Pre-synaptic depolarisations are generally slower than post-synaptic depolarisations. 5-HT3 receptors increase the frequency of spontaneous excitatory post-synaptic currents (sEPSCs) or miniature EPSCs (mEPSCs). These may be related to 5-HT3-induced depolarisation of pre-synaptic membranes and subsequent activation of cholinergic or glutamatergic neurotransmissions or evoked excitatory post-synaptic currents (eEPSCs) or spontaneous inhibitory post-synaptic currents (sIPSCs) related to GABAergic neurotransmissions post-synaptic 5-HT3 receptor activation. Due to different residues in transmembrane domain M2 of the 5-HT3A and 5-HT3B subunits the 5-HT3A/B heteromeric receptors are more efficient conductors than 5-HT3A homomeric receptors and have increased agonist and antagonist affinity. Homomeric receptors recover faster from desensitisation but are probably less prevalent in vivo. High levels of expression are found in the vagal terminals of the dorsal vagal complex where it is involved in the vomiting reflex (especially post-operative and chemotherapy- and radiation-induced vomiting and nausea), in the amygdala and the hippocampi. 5-HT3 receptor antagonists therefore act as effective anti-emetic drugs. Lower levels of expression are found in the forebrain with higher relative expression in the striatum than the cortical regions. Involved in processes associated with emotion, cognition, memory and pain perception. Involved in ganglionic transmission in the myenteric plexus in the mucosal layer and expressed in the gastrointestinal (GI) tract where serotonin mediates control over a variety of physiological functions such as the contraction/relaxation of smooth muscle, and peristaltic and secretory reflexes, directly or indirectly through intrinsic primary afferent neurons. Plays an important role in the regulation of inflammation and immune responses in the peripheral nervous system. Activation of 5-HT3 receptors on visceral afferents in some irritable bowel syndrome (IBS) patients results in visceral hypersensitivity. Chaperone proteins assist assembly, modifications and export from the ER followed by transport in vesicle-like structures along microtubules to the plasma membrane where they typically form clusters in F-actin-rich regions.

Properties: Pentamer that forms a central channel. Each subunit consists of a large, N-terminal, extracellular domain, four transmembrane (TM) domains (M1-M4), of which M2 lines the channel, as well as intra- and extracellular loops connecting the TM domains and an extracellular C-terminus. Cation selectivity is determined by the M2 TM domain as well as the cytoplasmic M3-M4 loop while conductance efficiency is related to residues in the M3-M4 loop. The 5-HT3A subunits, at least, are N-glycosylated and phosphorylated in the cytoplasmic M3-M4 loop. The 5-HT3A subunit exists as different splice variants in different mammalian species, some of which are only functional in complex with canonical chains. In the 5-HT3A/B heteromer, the 5-HT3A shields the ER-retention signal of the 5-HT3B subunit allowing export of the heteromeric complex from the ER to the plasma membrane.

Gene Ontology: transmembrane transport (GO:0055085); serotonin binding (GO:0051378); serotonin-gated cation-selective channel activity (GO:0022850); serotonin-activated cation-selective channel complex (GO:1904602); serotonin receptor signaling pathway (GO:0007210)

Components:
HTR3B (5-hydroxytryptamine receptor 3B, UniProt O95264)
HTR3A (5-hydroxytryptamine receptor 3A, UniProt P46098)

Ligands: serotonin (5-hydroxytryptamine, CHEBI:28790)
Disease: Schizophrenia [MONDO:0005090]: A severe emotional disorder of psychotic depth characteristically marked by a retreat from reality with delusion formation, HALLUCINATIONS, emotional disharmony, and regressive behaviour.; Depression [EFO:0003761]: Severe mental disorder with onset in MIDDLE AGE, marked by withdrawl, abnormal affect, disturbed intellectual processes, and there may be regression.; Bipolar disorder [MONDO:0004985]: A major affective disorder marked by severe mood swings (manic or major depressive episodes) and a tendency to remission and recurrence.; Post-operative nausea and vomiting [EFO:0004888]: Emesis and queasiness occurring after anesthesia.; Chemotherapy-induced nausea and vomiting [EFO:0006911]: Emesis and queasiness occurring after chemotherapy.; Radiation-induced nausea and vomiting [EFO:0006912]: Emesis and queasiness occurring after radiotherapy.
Reactome: R-HSA-6792755
ChEMBL targets: CHEMBL2111332
Evidence: physical interaction evidence used in manual assertion (ECO:0000353); intact:EBI-11163796
References: PMID 16116092, PMID 17392525, PMID 24528238